Organism: Mus musculus
Source: PhosphoSitePlus kinase-substrate dataset
Notation: residue and position, then seven residues on each side, with modifiable residues in lower case

Substrates (2):
- Nhej1 (non-homologous end joining factor 1): S245 TQASSSTsPRGTDNQ (in vivo)
- Mcm2 (minichromosome maintenance complex component 2): S40 RRADALtssPGRDLP (in vivo, human kinase)

Kinase: Cdc7 (cell division cycle 7)
